Organism: Burkholderia xenovorans LB400
Source: RegPrecise 3
Regulator type: Transcription factor
Size: 1 genes in 1 operons
Method: comparative genomics reconstruction; positions are relative to the first gene's start codon

Regulated operons:
- fdhA2. Site: AACTGTATCCCTCCC-(10)-TTCTGTATGCTGCGC at -111 (score 7.6). Genes: fdhA2 (Bxe_A1486): Putative formate dehydrogenase oxidoreductase protein.

Regulon: BPSS0970 regulon
Regulator family: GntR/MocR
Regulator locus tag: Bxe_A1487
Regulog: BPSS0970 - Burkholderia
